Fatty acid biosynthesis in Glycine max (Soybean) (Glycine hispida)

Class: Lipid metabolism

Member: Biotin carboxyl carrier protein of acetyl-CoA carboxylase, chloroplastic, gene ACCB-1, UniProt Q42783
  Location: Plastid, chloroplast
  Function: This protein is a component of the acetyl coenzyme A carboxylase complex; first, biotin carboxylase catalyzes the carboxylation of the carrier protein and then the transcarboxylase transfers the carboxyl group to form malonyl-CoA.
